NFKBID: pathway-derived functional interactions
Reactome functional interaction network. Organism: Homo sapiens.

NFKBID is acted on by [expression control] NFKB1.